Kinetic measurements of one enzymatic reaction
Oryctolagus cuniculus: fructose-bisphosphate aldolase (EC 4.1.2.13), ALDOA (P00883). Source: Properties of the phosphonomethyl isosteres of two phosphate ester glycolytic intermediates (PMID 4377104).
  - forward direction; tissue muscle; rate law Michaelis-Menten; pH 7.5; Km([(2R,3S,4S,5R)-3,4,5-trihydroxy-5-(phosphonohydroxymethyl)oxolan-2-yl]methyl phosphate) 2e-06 ± 2e-07 M

Reaction: [(2R,3S,4S,5R)-3,4,5-trihydroxy-5-(phosphonohydroxymethyl)oxolan-2-yl]methyl phosphate <-> Glyceraldehyde 3-phosphate + 4-Hydroxy-3-oxobutylphosphonate (SABIO-RK)